Reaction: PMF (MNXM01) [side 1] + Lysyl-Cysteinyl-Histidine (MNXM744782) [side 1] = PMF (MNXM01) [side 2] + Lysyl-Cysteinyl-Histidine (MNXM744782) [side 2]
Mass and charge balanced. Transport between compartments.
Compounds:
- PMF (MNXM01; mnx:PMF), H, charge 1, SMILES [H+]
- Lysyl-Cysteinyl-Histidine (MNXM744782; biggM:lyscyshis), C15H27N6O4S, charge 1, SMILES N[C@H](CCCC[NH3+])C(=O)N[C@@H](CS)C(=O)N[C@H](CC1=CNC=N1)C(=O)O

The same reaction in each source database:
- BiGG: H+ [cytosol] + Lysyl-Cysteinyl-Histidine [cytosol] = H+ [extracellular] + Lysyl-Cysteinyl-Histidine [extracellular]
- VMH: h [extracellular] + Lysyl-Cysteinyl-Histidine [extracellular] => h [cytosol] + Lysyl-Cysteinyl-Histidine [cytosol]

Names: Transport of LysCysHis, Extracellular

Source identifiers: BiGG LYSCYSHISt, VMH LYSCYSHISt
MetaNetX MNXR159489
